(E)-4-hydroxy-3-methylbut-2-enyl-diphosphate synthase (flavodoxin)
Rhea reaction RHEA:43604 (part 1 of 2)

Enzyme classification: EC 1.17.7.3, (E)-4-hydroxy-3-methylbut-2-enyl-diphosphate synthase (flavodoxin)
Equation: (2E)-4-hydroxy-3-methylbut-2-enyl diphosphate + oxidized [flavodoxin] + H2O + 2 H(+) = 2-C-methyl-D-erythritol 2,4-cyclic diphosphate + reduced [flavodoxin]
Left side:
- (2E)-4-hydroxy-3-methylbut-2-enyl diphosphate [(2E)-4-hydroxy-3-methylbut-2-enyl diphosphate(3−)]: CHEBI:128753; formula C5H9O8P2, charge -3; SMILES C/C(=C\COP(=O)([O-])OP(=O)([O-])[O-])CO
- oxidized [flavodoxin]: GENERIC:10623; reactive part FMN (CHEBI:58210)
- H2O [water]: CHEBI:15377; formula H2O, charge 0; SMILES O
- 2 x H(+) [hydron]: CHEBI:15378; formula H, charge 1; SMILES [H+]
Right side:
- 2-C-methyl-D-erythritol 2,4-cyclic diphosphate [2-C-methyl-D-erythritol 2,4-cyclic diphosphate(2−)]: CHEBI:58483; formula C5H10O9P2, charge -2; SMILES C[C@@]1(CO)OP(=O)([O-])OP(=O)([O-])OC[C@H]1O
- reduced [flavodoxin]: GENERIC:10622; reactive part FMNH2 (CHEBI:57618)
Reaction SMILES (left to right): C/C(=C\COP(=O)([O-])OP(=O)([O-])[O-])CO.CC1=C(C)C=C2C(=C1)/N=C1/C(=O)[N-]C(=O)N=C1N2C[C@H](O)[C@H](O)[C@H](O)COP(=O)([O-])[O-].[H]O[H].[H+].[H+]>>C[C@@]1(CO)OP(=O)([O-])OP(=O)([O-])OC[C@H]1O.CC1=C(C)C=C2C(=C1)NC1=C(NC(=O)NC1=O)N2C[C@H](O)[C@H](O)[C@H](O)COP(=O)([O-])[O-]
Status: approved, chemically balanced.
Gene Ontology function: GO:0141197 4-hydroxy-3-methylbut-2-enyl-diphosphate synthase activity (flavodoxin)
Cross-references: EcoCyc RXN-15878; MetaCyc RXN-15878; KEGG R10859

Enzymes curated in Swiss-Prot (414 proteins, 412 organisms):
- Escherichia coli (strain K12): ispG, 4-hydroxy-3-methylbut-2-en-1-yl diphosphate synthase (flavodoxin) (P62620; experimental; PMID:12434382, PMID:12571359, PMID:16268586)
- Thermus thermophilus: ispG, 4-hydroxy-3-methylbut-2-en-1-yl diphosphate synthase (flavodoxin) (Q84GJ3; experimental; PMID:12482607)
- Acidiphilium cryptum (strain JF-5): ispG, 4-hydroxy-3-methylbut-2-en-1-yl diphosphate synthase (flavodoxin) (A5FX97; by sequence model)
- Acidithiobacillus ferrooxidans (strain ATCC 23270 / DSM 14882 / CIP 104768 / NCIMB 8455) (Ferrobacillus ferrooxidans (strain ATCC 23270)): ispG, 4-hydroxy-3-methylbut-2-en-1-yl diphosphate synthase (flavodoxin) (B7JC30; by sequence model)
- Acidithiobacillus ferrooxidans (strain ATCC 53993 / BNL-5-31) (Leptospirillum ferrooxidans (ATCC 53993)): ispG, 4-hydroxy-3-methylbut-2-en-1-yl diphosphate synthase (flavodoxin) (B5EJF3; by sequence model)
- Acidothermus cellulolyticus (strain ATCC 43068 / DSM 8971 / 11B): ispG, 4-hydroxy-3-methylbut-2-en-1-yl diphosphate synthase (flavodoxin) (A0LV34; by sequence model)
- Acinetobacter baumannii (strain AB0057): ispG, 4-hydroxy-3-methylbut-2-en-1-yl diphosphate synthase (flavodoxin) (B7I5G7; by sequence model)
- Acinetobacter baumannii (strain AB307-0294): ispG, 4-hydroxy-3-methylbut-2-en-1-yl diphosphate synthase (flavodoxin) (B7H069; by sequence model)
- Acinetobacter baumannii (strain ACICU): ispG, 4-hydroxy-3-methylbut-2-en-1-yl diphosphate synthase (flavodoxin) (B2I3E5; by sequence model)
- Acinetobacter baumannii (strain ATCC 17978 / DSM 105126 / CIP 53.77 / LMG 1025 / NCDC KC755 / 5377): ispG, 4-hydroxy-3-methylbut-2-en-1-yl diphosphate synthase (flavodoxin) (A3M211; by sequence model)
- Acinetobacter baumannii (strain AYE): ispG, 4-hydroxy-3-methylbut-2-en-1-yl diphosphate synthase (flavodoxin) (B0V5G7; by sequence model)
- Acinetobacter baumannii (strain SDF): ispG, 4-hydroxy-3-methylbut-2-en-1-yl diphosphate synthase (flavodoxin) (B0VKR8; by sequence model)
- Acinetobacter baylyi (strain ATCC 33305 / BD413 / ADP1): ispG, 4-hydroxy-3-methylbut-2-en-1-yl diphosphate synthase (flavodoxin) (Q6FEM3; by sequence model)
- Actinobacillus pleuropneumoniae serotype 3 (strain JL03): ispG, 4-hydroxy-3-methylbut-2-en-1-yl diphosphate synthase (flavodoxin) (B0BQB9; by sequence model)
- Actinobacillus pleuropneumoniae serotype 5b (strain L20): ispG, 4-hydroxy-3-methylbut-2-en-1-yl diphosphate synthase (flavodoxin) (A3N1H8; by sequence model)
- Actinobacillus pleuropneumoniae serotype 7 (strain AP76): ispG, 4-hydroxy-3-methylbut-2-en-1-yl diphosphate synthase (flavodoxin) (B3GY64; by sequence model)
- Actinobacillus succinogenes (strain ATCC 55618 / DSM 22257 / CCUG 43843 / 130Z): ispG, 4-hydroxy-3-methylbut-2-en-1-yl diphosphate synthase (flavodoxin) (A6VQX6; by sequence model)
- Afipia carboxidovorans (strain ATCC 49405 / DSM 1227 / KCTC 32145 / OM5) (Oligotropha carboxidovorans): ispG, 4-hydroxy-3-methylbut-2-en-1-yl diphosphate synthase (flavodoxin) (B6JA27; by sequence model)
- Agrobacterium fabrum (strain C58 / ATCC 33970) (Agrobacterium tumefaciens (strain C58)): ispG, 4-hydroxy-3-methylbut-2-en-1-yl diphosphate synthase (flavodoxin) (P58665; by sequence model)
- Akkermansia muciniphila (strain ATCC BAA-835 / DSM 22959 / JCM 33894 / BCRC 81048 / CCUG 64013 / CIP 107961 / Muc): ispG, 4-hydroxy-3-methylbut-2-en-1-yl diphosphate synthase (flavodoxin) (B2UKT9; by sequence model)
- Alcanivorax borkumensis (strain ATCC 700651 / DSM 11573 / NCIMB 13689 / SK2): ispG, 4-hydroxy-3-methylbut-2-en-1-yl diphosphate synthase (flavodoxin) (Q0VNE0; by sequence model)
- Aliivibrio fischeri (strain ATCC 700601 / ES114) (Vibrio fischeri): ispG, 4-hydroxy-3-methylbut-2-en-1-yl diphosphate synthase (flavodoxin) (Q5E772; by sequence model)
- Aliivibrio fischeri (strain MJ11) (Vibrio fischeri): ispG, 4-hydroxy-3-methylbut-2-en-1-yl diphosphate synthase (flavodoxin) (B5FAX2; by sequence model)
- Aliivibrio salmonicida (strain LFI1238) (Vibrio salmonicida (strain LFI1238)): ispG, 4-hydroxy-3-methylbut-2-en-1-yl diphosphate synthase (flavodoxin) (B6EGY7; by sequence model)
- Alteromonas mediterranea (strain DSM 17117 / CIP 110805 / LMG 28347 / Deep ecotype): ispG, 4-hydroxy-3-methylbut-2-en-1-yl diphosphate synthase (flavodoxin) (B4RV89; by sequence model)
- Anaplasma marginale (strain St. Maries): ispG, 4-hydroxy-3-methylbut-2-en-1-yl diphosphate synthase (flavodoxin) (Q5PAJ1; by sequence model)
- Anoxybacillus flavithermus (strain DSM 21510 / WK1): ispG, 4-hydroxy-3-methylbut-2-en-1-yl diphosphate synthase (flavodoxin) (B7GH89; by sequence model)
- Aquifex aeolicus (strain VF5): ispG, 4-hydroxy-3-methylbut-2-en-1-yl diphosphate synthase (flavodoxin) (O67496; by sequence model)
- Aromatoleum aromaticum (strain DSM 19018 / LMG 30748 / EbN1) (Azoarcus sp. (strain EbN1)): ispG, 4-hydroxy-3-methylbut-2-en-1-yl diphosphate synthase (flavodoxin) (Q5P7B3; by sequence model)
- Arthrobacter sp. (strain FB24): ispG, 4-hydroxy-3-methylbut-2-en-1-yl diphosphate synthase (flavodoxin) (A0JUS8; by sequence model)
- Azotobacter vinelandii (strain DJ / ATCC BAA-1303): ispG, 4-hydroxy-3-methylbut-2-en-1-yl diphosphate synthase (flavodoxin) (C1DE57; by sequence model)
- Bacillus anthracis: ispG, 4-hydroxy-3-methylbut-2-en-1-yl diphosphate synthase (flavodoxin) (Q81LV7; by sequence model)
- Bacillus anthracis (strain A0248): ispG, 4-hydroxy-3-methylbut-2-en-1-yl diphosphate synthase (flavodoxin) (C3P8I5; by sequence model)
- Bacillus anthracis (strain CDC 684 / NRRL 3495): ispG, 4-hydroxy-3-methylbut-2-en-1-yl diphosphate synthase (flavodoxin) (C3LKV7; by sequence model)
- Bacillus cereus (strain 03BB102): ispG, 4-hydroxy-3-methylbut-2-en-1-yl diphosphate synthase (flavodoxin) (C1ES01; by sequence model)
- Bacillus cereus (strain AH187): ispG, 4-hydroxy-3-methylbut-2-en-1-yl diphosphate synthase (flavodoxin) (B7HPH8; by sequence model)
- Bacillus cereus (strain AH820): ispG, 4-hydroxy-3-methylbut-2-en-1-yl diphosphate synthase (flavodoxin) (B7JN03; by sequence model)
- Bacillus cereus (strain ATCC 10987 / NRS 248): ispG, 4-hydroxy-3-methylbut-2-en-1-yl diphosphate synthase (flavodoxin) (Q730Q8; by sequence model)
- Bacillus cereus (strain ATCC 14579 / DSM 31 / CCUG 7414 / JCM 2152 / NBRC 15305 / NCIMB 9373 / NCTC 2599 / NRRL B-3711): ispG, 4-hydroxy-3-methylbut-2-en-1-yl diphosphate synthase (flavodoxin) (Q818H8; by sequence model)
- Bacillus cereus (strain B4264): ispG, 4-hydroxy-3-methylbut-2-en-1-yl diphosphate synthase (flavodoxin) (B7HCQ3; by sequence model)
- Bacillus cereus (strain G9842): ispG, 4-hydroxy-3-methylbut-2-en-1-yl diphosphate synthase (flavodoxin) (B7IYD0; by sequence model)
- Bacillus cereus (strain Q1): ispG, 4-hydroxy-3-methylbut-2-en-1-yl diphosphate synthase (flavodoxin) (B9IY45; by sequence model)
- Bacillus cereus (strain ZK / E33L): ispG, 4-hydroxy-3-methylbut-2-en-1-yl diphosphate synthase (flavodoxin) (Q634Q9; by sequence model)
- Bacillus cytotoxicus (strain DSM 22905 / CIP 110041 / 391-98 / NVH 391-98): ispG, 4-hydroxy-3-methylbut-2-en-1-yl diphosphate synthase (flavodoxin) (A7GSX5; by sequence model)
- Bacillus licheniformis (strain ATCC 14580 / DSM 13 / JCM 2505 / CCUG 7422 / NBRC 12200 / NCIMB 9375 / NCTC 10341 / NRRL NRS-1264 / Gibson 46): ispG, 4-hydroxy-3-methylbut-2-en-1-yl diphosphate synthase (flavodoxin) (Q65HA9; by sequence model)
- Bacillus mycoides (strain KBAB4) (Bacillus weihenstephanensis): ispG, 4-hydroxy-3-methylbut-2-en-1-yl diphosphate synthase (flavodoxin) (A9VH61; by sequence model)
- Bacillus pumilus (strain SAFR-032): ispG, 4-hydroxy-3-methylbut-2-en-1-yl diphosphate synthase (flavodoxin) (A8FF87; by sequence model)
- Bacillus subtilis (strain 168): ispG, 4-hydroxy-3-methylbut-2-en-1-yl diphosphate synthase (flavodoxin) (P54482; by sequence model)
- Bacillus thuringiensis (strain Al Hakam): ispG, 4-hydroxy-3-methylbut-2-en-1-yl diphosphate synthase (flavodoxin) (A0RIQ2; by sequence model)
- Bacillus thuringiensis subsp. konkukian (strain 97-27): ispG, 4-hydroxy-3-methylbut-2-en-1-yl diphosphate synthase (flavodoxin) (Q6HDN9; by sequence model)
- Bacillus velezensis (strain DSM 23117 / BGSC 10A6 / LMG 26770 / FZB42) (Bacillus amyloliquefaciens subsp. plantarum): ispG, 4-hydroxy-3-methylbut-2-en-1-yl diphosphate synthase (flavodoxin) (A7Z6S2; by sequence model)
- Bacteroides fragilis (strain ATCC 25285 / DSM 2151 / CCUG 4856 / JCM 11019 / LMG 10263 / NCTC 9343 / Onslow / VPI 2553 / EN-2): ispG, 4-hydroxy-3-methylbut-2-en-1-yl diphosphate synthase (flavodoxin) (Q5L7W2; by sequence model)
- Bacteroides fragilis (strain YCH46): ispG, 4-hydroxy-3-methylbut-2-en-1-yl diphosphate synthase (flavodoxin) (Q64N34; by sequence model)
- Bacteroides thetaiotaomicron (strain ATCC 29148 / DSM 2079 / JCM 5827 / CCUG 10774 / NCTC 10582 / VPI-5482 / E50): ispG, 4-hydroxy-3-methylbut-2-en-1-yl diphosphate synthase (flavodoxin) (Q8A4T0; by sequence model)
- Bartonella bacilliformis (strain ATCC 35685 / KC583 / Herrer 020/F12,63): ispG, 4-hydroxy-3-methylbut-2-en-1-yl diphosphate synthase (flavodoxin) (A1UR54; by sequence model)
- Bartonella henselae (strain ATCC 49882 / DSM 28221 / CCUG 30454 / Houston 1) (Rochalimaea henselae): ispG, 4-hydroxy-3-methylbut-2-en-1-yl diphosphate synthase (flavodoxin) (Q6G1X4; by sequence model)
- Bartonella quintana (strain Toulouse) (Rochalimaea quintana): ispG, 4-hydroxy-3-methylbut-2-en-1-yl diphosphate synthase (flavodoxin) (Q6G104; by sequence model)
- Bartonella tribocorum (strain DSM 28219 / CCUG 45778 / CIP 105476 / IBS 506): ispG, 4-hydroxy-3-methylbut-2-en-1-yl diphosphate synthase (flavodoxin) (A9IYW1; by sequence model)
- Baumannia cicadellinicola subsp. Homalodisca coagulata: ispG, 4-hydroxy-3-methylbut-2-en-1-yl diphosphate synthase (flavodoxin) (Q1LU77; by sequence model)
- Beijerinckia indica subsp. indica (strain ATCC 9039 / DSM 1715 / NCIMB 8712): ispG, 4-hydroxy-3-methylbut-2-en-1-yl diphosphate synthase (flavodoxin) (B2IE63; by sequence model)
- Bifidobacterium longum (strain NCC 2705): ispG, 4-hydroxy-3-methylbut-2-en-1-yl diphosphate synthase (flavodoxin) (Q8G7Y6; by sequence model)
- Blochmanniella pennsylvanica (strain BPEN): ispG, 4-hydroxy-3-methylbut-2-en-1-yl diphosphate synthase (flavodoxin) (Q492E0; by sequence model)
- Bordetella bronchiseptica (strain ATCC BAA-588 / NCTC 13252 / RB50) (Alcaligenes bronchisepticus): ispG, 4-hydroxy-3-methylbut-2-en-1-yl diphosphate synthase (flavodoxin) (Q7WHN0; by sequence model)
- Bordetella parapertussis (strain 12822 / ATCC BAA-587 / NCTC 13253): ispG, 4-hydroxy-3-methylbut-2-en-1-yl diphosphate synthase (flavodoxin) (Q7W6P6; by sequence model)
- Bordetella pertussis (strain Tohama I / ATCC BAA-589 / NCTC 13251): ispG, 4-hydroxy-3-methylbut-2-en-1-yl diphosphate synthase (flavodoxin) (Q7VWL0; by sequence model)
- Bradyrhizobium diazoefficiens (strain JCM 10833 / BCRC 13528 / IAM 13628 / NBRC 14792 / USDA 110): ispG, 4-hydroxy-3-methylbut-2-en-1-yl diphosphate synthase (flavodoxin) (Q89VV9; by sequence model)
- Bradyrhizobium sp. (strain BTAi1 / ATCC BAA-1182): ispG, 4-hydroxy-3-methylbut-2-en-1-yl diphosphate synthase (flavodoxin) (A5ETI5; by sequence model)
- Bradyrhizobium sp. (strain ORS 278): ispG, 4-hydroxy-3-methylbut-2-en-1-yl diphosphate synthase (flavodoxin) (A4YKQ8; by sequence model)
- Brevibacillus brevis (strain 47 / JCM 6285 / NBRC 100599): ispG, 4-hydroxy-3-methylbut-2-en-1-yl diphosphate synthase (flavodoxin) (C0ZF58; by sequence model)
- Brucella abortus (strain 2308): ispG, 4-hydroxy-3-methylbut-2-en-1-yl diphosphate synthase (flavodoxin) (Q2YLG4; by sequence model)
- Brucella abortus (strain S19): ispG, 4-hydroxy-3-methylbut-2-en-1-yl diphosphate synthase (flavodoxin) (B2S7K6; by sequence model)
- Brucella abortus biovar 1 (strain 9-941): ispG, 4-hydroxy-3-methylbut-2-en-1-yl diphosphate synthase (flavodoxin) (Q57BA5; by sequence model)
- Brucella anthropi (strain ATCC 49188 / DSM 6882 / CCUG 24695 / JCM 21032 / LMG 3331 / NBRC 15819 / NCTC 12168 / Alc 37) (Ochrobactrum anthropi): ispG, 4-hydroxy-3-methylbut-2-en-1-yl diphosphate synthase (flavodoxin) (A6WXY9; by sequence model)
- Brucella canis (strain ATCC 23365 / NCTC 10854 / RM-666): ispG, 4-hydroxy-3-methylbut-2-en-1-yl diphosphate synthase (flavodoxin) (A9M820; by sequence model)
- Brucella melitensis biotype 1 (strain ATCC 23456 / CCUG 17765 / NCTC 10094 / 16M): ispG, 4-hydroxy-3-methylbut-2-en-1-yl diphosphate synthase (flavodoxin) (Q8YJ17; by sequence model)
- Brucella melitensis biotype 2 (strain ATCC 23457): ispG, 4-hydroxy-3-methylbut-2-en-1-yl diphosphate synthase (flavodoxin) (C0RF32; by sequence model)
- Brucella suis (strain ATCC 23445 / NCTC 10510): ispG, 4-hydroxy-3-methylbut-2-en-1-yl diphosphate synthase (flavodoxin) (A9WWQ2; by sequence model)
- Brucella suis biovar 1 (strain 1330): ispG, 4-hydroxy-3-methylbut-2-en-1-yl diphosphate synthase (flavodoxin) (Q8FYT2; by sequence model)
- Buchnera aphidicola subsp. Acyrthosiphon pisum (strain APS) (Acyrthosiphon pisum symbiotic bacterium): ispG, 4-hydroxy-3-methylbut-2-en-1-yl diphosphate synthase (flavodoxin) (P57374; by sequence model)
- Buchnera aphidicola subsp. Schizaphis graminum (strain Sg): ispG, 4-hydroxy-3-methylbut-2-en-1-yl diphosphate synthase (flavodoxin) (Q8K9P4; by sequence model)
- Burkholderia ambifaria (strain MC40-6): ispG, 4-hydroxy-3-methylbut-2-en-1-yl diphosphate synthase (flavodoxin) (B1YR44; by sequence model)
- Burkholderia cenocepacia (strain ATCC BAA-245 / DSM 16553 / LMG 16656 / NCTC 13227 / J2315 / CF5610) (Burkholderia cepacia (strain J2315)): ispG, 4-hydroxy-3-methylbut-2-en-1-yl diphosphate synthase (flavodoxin) (B4EAW9; by sequence model)
- Burkholderia mallei (strain ATCC 23344): ispG, 4-hydroxy-3-methylbut-2-en-1-yl diphosphate synthase (flavodoxin) (Q62JW4; by sequence model)
- Burkholderia mallei (strain NCTC 10229): ispG, 4-hydroxy-3-methylbut-2-en-1-yl diphosphate synthase (flavodoxin) (A2S2A2; by sequence model)
- Burkholderia mallei (strain NCTC 10247): ispG, 4-hydroxy-3-methylbut-2-en-1-yl diphosphate synthase (flavodoxin) (A3MK75; by sequence model)
- Burkholderia mallei (strain SAVP1): ispG, 4-hydroxy-3-methylbut-2-en-1-yl diphosphate synthase (flavodoxin) (A1V4K1; by sequence model)
- Burkholderia pseudomallei (strain 1106a): ispG, 4-hydroxy-3-methylbut-2-en-1-yl diphosphate synthase (flavodoxin) (A3NVX1; by sequence model)
- Burkholderia pseudomallei (strain 1710b): ispG, 4-hydroxy-3-methylbut-2-en-1-yl diphosphate synthase (flavodoxin) (Q3JRQ3; by sequence model)
- Burkholderia pseudomallei (strain 668): ispG, 4-hydroxy-3-methylbut-2-en-1-yl diphosphate synthase (flavodoxin) (A3NA54; by sequence model)
- Burkholderia pseudomallei (strain K96243): ispG, 4-hydroxy-3-methylbut-2-en-1-yl diphosphate synthase (flavodoxin) (Q63UT3; by sequence model)
- Caldanaerobacter subterraneus subsp. tengcongensis (strain DSM 15242 / JCM 11007 / NBRC 100824 / MB4) (Thermoanaerobacter tengcongensis): ispG, 4-hydroxy-3-methylbut-2-en-1-yl diphosphate synthase (flavodoxin) (Q8RA30; by sequence model)
- Caldicellulosiruptor saccharolyticus (strain ATCC 43494 / DSM 8903 / Tp8T 6331): ispG, 4-hydroxy-3-methylbut-2-en-1-yl diphosphate synthase (flavodoxin) (A4XLZ4; by sequence model)
- Campylobacter concisus (strain 13826): ispG, 4-hydroxy-3-methylbut-2-en-1-yl diphosphate synthase (flavodoxin) (A7ZCT9; by sequence model)
- Campylobacter curvus (strain 525.92): ispG, 4-hydroxy-3-methylbut-2-en-1-yl diphosphate synthase (flavodoxin) (A7GZ54; by sequence model)
- Campylobacter fetus subsp. fetus (strain 82-40): ispG, 4-hydroxy-3-methylbut-2-en-1-yl diphosphate synthase (flavodoxin) (A0RPL8; by sequence model)
- Campylobacter jejuni (strain RM1221): ispG, 4-hydroxy-3-methylbut-2-en-1-yl diphosphate synthase (flavodoxin) (Q5HV95; by sequence model)
- Campylobacter jejuni subsp. doylei (strain ATCC BAA-1458 / RM4099 / 269.97): ispG, 4-hydroxy-3-methylbut-2-en-1-yl diphosphate synthase (flavodoxin) (A7H4D8; by sequence model)
- Campylobacter jejuni subsp. jejuni serotype O:2 (strain ATCC 700819 / NCTC 11168): ispG, 4-hydroxy-3-methylbut-2-en-1-yl diphosphate synthase (flavodoxin) (Q9PPM1; by sequence model)
- Campylobacter jejuni subsp. jejuni serotype O:23/36 (strain 81-176): ispG, 4-hydroxy-3-methylbut-2-en-1-yl diphosphate synthase (flavodoxin) (A1VZ41; by sequence model)
- Campylobacter jejuni subsp. jejuni serotype O:6 (strain 81116 / NCTC 11828): ispG, 4-hydroxy-3-methylbut-2-en-1-yl diphosphate synthase (flavodoxin) (A8FLB6; by sequence model)
- Campylobacter lari (strain RM2100 / D67 / ATCC BAA-1060): ispG, 4-hydroxy-3-methylbut-2-en-1-yl diphosphate synthase (flavodoxin) (B9KD64; by sequence model)
- Caulobacter vibrioides (strain ATCC 19089 / CIP 103742 / CB 15) (Caulobacter crescentus): ispG, 4-hydroxy-3-methylbut-2-en-1-yl diphosphate synthase (flavodoxin) (Q9A9W0; by sequence model)
- Cellvibrio japonicus (strain Ueda107) (Pseudomonas fluorescens subsp. cellulosa): ispG, 4-hydroxy-3-methylbut-2-en-1-yl diphosphate synthase (flavodoxin) (B3PDM1; by sequence model)
- Chlamydia abortus (strain DSM 27085 / S26/3) (Chlamydophila abortus): ispG, 4-hydroxy-3-methylbut-2-en-1-yl diphosphate synthase (flavodoxin) (Q5L669; by sequence model)
- Chlamydia caviae (strain ATCC VR-813 / DSM 19441 / 03DC25 / GPIC) (Chlamydophila caviae): ispG, 4-hydroxy-3-methylbut-2-en-1-yl diphosphate synthase (flavodoxin) (Q823I7; by sequence model)
- Chlamydia felis (strain Fe/C-56) (Chlamydophila felis): ispG, 4-hydroxy-3-methylbut-2-en-1-yl diphosphate synthase (flavodoxin) (Q254D2; by sequence model)
- Chlamydia muridarum (strain MoPn / Nigg): ispG, 4-hydroxy-3-methylbut-2-en-1-yl diphosphate synthase (flavodoxin) (Q9PKY3; by sequence model)
- Chlamydia pneumoniae (Chlamydophila pneumoniae): ispG, 4-hydroxy-3-methylbut-2-en-1-yl diphosphate synthase (flavodoxin) (Q9Z8H0; by sequence model)
- Chlamydia trachomatis serovar A (strain ATCC VR-571B / DSM 19440 / HAR-13): ispG, 4-hydroxy-3-methylbut-2-en-1-yl diphosphate synthase (flavodoxin) (Q3KMW4; by sequence model)
- Chlamydia trachomatis serovar D (strain ATCC VR-885 / DSM 19411 / UW-3/Cx): ispG, 4-hydroxy-3-methylbut-2-en-1-yl diphosphate synthase (flavodoxin) (O84060; by sequence model)
- Chlamydia trachomatis serovar L2 (strain ATCC VR-902B / DSM 19102 / 434/Bu): ispG, 4-hydroxy-3-methylbut-2-en-1-yl diphosphate synthase (flavodoxin) (B0B9G5; by sequence model)
- Chlamydia trachomatis serovar L2b (strain UCH-1/proctitis): ispG, 4-hydroxy-3-methylbut-2-en-1-yl diphosphate synthase (flavodoxin) (B0BB44; by sequence model)
- Chlorobaculum tepidum (strain ATCC 49652 / DSM 12025 / NBRC 103806 / TLS) (Chlorobium tepidum): ispG, 4-hydroxy-3-methylbut-2-en-1-yl diphosphate synthase (flavodoxin) (Q8KG23; by sequence model)
- Chromobacterium violaceum (strain ATCC 12472 / DSM 30191 / JCM 1249 / CCUG 213 / NBRC 12614 / NCIMB 9131 / NCTC 9757 / MK): ispG, 4-hydroxy-3-methylbut-2-en-1-yl diphosphate synthase (flavodoxin) (Q7NS88; by sequence model)
- Chromohalobacter israelensis (strain ATCC BAA-138 / DSM 3043 / CIP 106854 / NCIMB 13768 / 1H11) (Chromohalobacter salexigens): ispG, 4-hydroxy-3-methylbut-2-en-1-yl diphosphate synthase (flavodoxin) (Q1QTK8; by sequence model)
- Citrobacter koseri (strain ATCC BAA-895 / CDC 4225-83 / SGSC4696): ispG, 4-hydroxy-3-methylbut-2-en-1-yl diphosphate synthase (flavodoxin) (A8AD71; by sequence model)
- Clavibacter michiganensis subsp. michiganensis (strain NCPPB 382): ispG, 4-hydroxy-3-methylbut-2-en-1-yl diphosphate synthase (flavodoxin) (A5CT01; by sequence model)
- Clavibacter sepedonicus (Clavibacter michiganensis subsp. sepedonicus): ispG, 4-hydroxy-3-methylbut-2-en-1-yl diphosphate synthase (flavodoxin) (B0RDZ5; by sequence model)
- Clostridium acetobutylicum (strain ATCC 824 / DSM 792 / JCM 1419 / IAM 19013 / LMG 5710 / NBRC 13948 / NRRL B-527 / VKM B-1787 / 2291 / W): ispG, 4-hydroxy-3-methylbut-2-en-1-yl diphosphate synthase (flavodoxin) (Q97I56; by sequence model)
- Clostridium perfringens (strain 13 / Type A): ispG, 4-hydroxy-3-methylbut-2-en-1-yl diphosphate synthase (flavodoxin) (P58667; by sequence model)
- Clostridium tetani (strain Massachusetts / E88): ispG, 4-hydroxy-3-methylbut-2-en-1-yl diphosphate synthase (flavodoxin) (Q895K3; by sequence model)
- Colwellia psychrerythraea (strain 34H / ATCC BAA-681) (Vibrio psychroerythus): ispG, 4-hydroxy-3-methylbut-2-en-1-yl diphosphate synthase (flavodoxin) (Q47WC0; by sequence model)
- Corynebacterium diphtheriae (strain ATCC 700971 / NCTC 13129 / Biotype gravis): ispG, 4-hydroxy-3-methylbut-2-en-1-yl diphosphate synthase (flavodoxin) (Q6NGL3; by sequence model)
- Corynebacterium efficiens (strain DSM 44549 / YS-314 / AJ 12310 / JCM 11189 / NBRC 100395): ispG, 4-hydroxy-3-methylbut-2-en-1-yl diphosphate synthase (flavodoxin) (Q8FP82; by sequence model)
- Corynebacterium glutamicum (strain ATCC 13032 / DSM 20300 / JCM 1318 / BCRC 11384 / CCUG 27702 / LMG 3730 / NBRC 12168 / NCIMB 10025 / NRRL B-2784 / 534): ispG, 4-hydroxy-3-methylbut-2-en-1-yl diphosphate synthase (flavodoxin) (Q8NP12; by sequence model)
- Corynebacterium jeikeium (strain K411): ispG, 4-hydroxy-3-methylbut-2-en-1-yl diphosphate synthase (flavodoxin) (Q4JV28; by sequence model)
- Corynebacterium urealyticum (strain ATCC 43042 / DSM 7109): ispG, 4-hydroxy-3-methylbut-2-en-1-yl diphosphate synthase (flavodoxin) (B1VGA4; by sequence model)
- Cronobacter sakazakii (strain ATCC BAA-894) (Enterobacter sakazakii): ispG, 4-hydroxy-3-methylbut-2-en-1-yl diphosphate synthase (flavodoxin) (A7MGV7; by sequence model)
- Cutibacterium acnes (strain DSM 16379 / KPA171202) (Propionibacterium acnes): ispG, 4-hydroxy-3-methylbut-2-en-1-yl diphosphate synthase (flavodoxin) (Q6A7L2; by sequence model)
- Dechloromonas aromatica (strain RCB): ispG, 4-hydroxy-3-methylbut-2-en-1-yl diphosphate synthase (flavodoxin) (Q47BR6; by sequence model)
- Dehalococcoides mccartyi (strain ATCC BAA-2100 / JCM 16839 / KCTC 5957 / BAV1): ispG, 4-hydroxy-3-methylbut-2-en-1-yl diphosphate synthase (flavodoxin) (A5FS85; by sequence model)
- Dehalococcoides mccartyi (strain CBDB1): ispG, 4-hydroxy-3-methylbut-2-en-1-yl diphosphate synthase (flavodoxin) (Q3ZZC9; by sequence model)
- Deinococcus radiodurans (strain ATCC 13939 / DSM 20539 / JCM 16871 / CCUG 27074 / LMG 4051 / NBRC 15346 / NCIMB 9279 / VKM B-1422 / R1): ispG, 4-hydroxy-3-methylbut-2-en-1-yl diphosphate synthase (flavodoxin) (Q9RXC9; by sequence model)
- Desulfotalea psychrophila (strain LSv54 / DSM 12343): ispG, 4-hydroxy-3-methylbut-2-en-1-yl diphosphate synthase (flavodoxin) (Q6AP32; by sequence model)
- Dinoroseobacter shibae (strain DSM 16493 / NCIMB 14021 / DFL 12): ispG, 4-hydroxy-3-methylbut-2-en-1-yl diphosphate synthase (flavodoxin) (A8LI72; by sequence model)
- Ectopseudomonas mendocina (strain ymp) (Pseudomonas mendocina): ispG, 4-hydroxy-3-methylbut-2-en-1-yl diphosphate synthase (flavodoxin) (A4XY32; by sequence model)
- Ehrlichia canis (strain Jake): ispG, 4-hydroxy-3-methylbut-2-en-1-yl diphosphate synthase (flavodoxin) (Q3YRZ7; by sequence model)
- Ehrlichia ruminantium (strain Gardel): ispG, 4-hydroxy-3-methylbut-2-en-1-yl diphosphate synthase (flavodoxin) (Q5FHA6; by sequence model)
- Ehrlichia ruminantium (strain Welgevonden): ispG, 4-hydroxy-3-methylbut-2-en-1-yl diphosphate synthase (flavodoxin) (Q5HB57; by sequence model)
- Enterobacter sp. (strain 638): ispG, 4-hydroxy-3-methylbut-2-en-1-yl diphosphate synthase (flavodoxin) (A4WD93; by sequence model)
- Erwinia tasmaniensis (strain DSM 17950 / CFBP 7177 / CIP 109463 / NCPPB 4357 / Et1/99): ispG, 4-hydroxy-3-methylbut-2-en-1-yl diphosphate synthase (flavodoxin) (B2VE89; by sequence model)
- Escherichia coli (strain 55989 / EAEC): ispG, 4-hydroxy-3-methylbut-2-en-1-yl diphosphate synthase (flavodoxin) (B7LDA7; by sequence model)
- Escherichia coli (strain ATCC 8739 / DSM 1576 / NBRC 3972 / NCIMB 8545 / WDCM 00012 / Crooks): ispG, 4-hydroxy-3-methylbut-2-en-1-yl diphosphate synthase (flavodoxin) (B1IWE6; by sequence model)
- Escherichia coli (strain K12 / DH10B): ispG, 4-hydroxy-3-methylbut-2-en-1-yl diphosphate synthase (flavodoxin) (B1XAZ0; by sequence model)
- Escherichia coli (strain K12 / MC4100 / BW2952): ispG, 4-hydroxy-3-methylbut-2-en-1-yl diphosphate synthase (flavodoxin) (C4ZX90; by sequence model)
- Escherichia coli (strain SE11): ispG, 4-hydroxy-3-methylbut-2-en-1-yl diphosphate synthase (flavodoxin) (B6I587; by sequence model)
- Escherichia coli (strain SMS-3-5 / SECEC): ispG, 4-hydroxy-3-methylbut-2-en-1-yl diphosphate synthase (flavodoxin) (B1LNH0; by sequence model)
- Escherichia coli (strain UTI89 / UPEC): ispG, 4-hydroxy-3-methylbut-2-en-1-yl diphosphate synthase (flavodoxin) (Q1R8L8; by sequence model)
- Escherichia coli O127:H6 (strain E2348/69 / EPEC): ispG, 4-hydroxy-3-methylbut-2-en-1-yl diphosphate synthase (flavodoxin) (B7UGW1; by sequence model)
- Escherichia coli O139:H28 (strain E24377A / ETEC): ispG, 4-hydroxy-3-methylbut-2-en-1-yl diphosphate synthase (flavodoxin) (A7ZPV8; by sequence model)
- Escherichia coli O157:H7: ispG, 4-hydroxy-3-methylbut-2-en-1-yl diphosphate synthase (flavodoxin) (P62622; by sequence model)
- Escherichia coli O157:H7 (strain EC4115 / EHEC): ispG, 4-hydroxy-3-methylbut-2-en-1-yl diphosphate synthase (flavodoxin) (B5Z0Y4; by sequence model)
- Escherichia coli O17:K52:H18 (strain UMN026 / ExPEC): ispG, 4-hydroxy-3-methylbut-2-en-1-yl diphosphate synthase (flavodoxin) (B7N6A3; by sequence model)
- Escherichia coli O1:K1 / APEC: ispG, 4-hydroxy-3-methylbut-2-en-1-yl diphosphate synthase (flavodoxin) (A1AE53; by sequence model)
- Escherichia coli O45:K1 (strain S88 / ExPEC): ispG, 4-hydroxy-3-methylbut-2-en-1-yl diphosphate synthase (flavodoxin) (B7MI00; by sequence model)
- Escherichia coli O6:H1 (strain CFT073 / ATCC 700928 / UPEC): ispG, 4-hydroxy-3-methylbut-2-en-1-yl diphosphate synthase (flavodoxin) (P62621; by sequence model)
- Escherichia coli O6:K15:H31 (strain 536 / UPEC): ispG, 4-hydroxy-3-methylbut-2-en-1-yl diphosphate synthase (flavodoxin) (Q0TEX0; by sequence model)
- Escherichia coli O7:K1 (strain IAI39 / ExPEC): ispG, 4-hydroxy-3-methylbut-2-en-1-yl diphosphate synthase (flavodoxin) (B7NRG5; by sequence model)
- Escherichia coli O8 (strain IAI1): ispG, 4-hydroxy-3-methylbut-2-en-1-yl diphosphate synthase (flavodoxin) (B7M7L9; by sequence model)
- Escherichia coli O81 (strain ED1a): ispG, 4-hydroxy-3-methylbut-2-en-1-yl diphosphate synthase (flavodoxin) (B7MYF0; by sequence model)
- Escherichia coli O9:H4 (strain HS): ispG, 4-hydroxy-3-methylbut-2-en-1-yl diphosphate synthase (flavodoxin) (A8A321; by sequence model)
- Escherichia fergusonii (strain ATCC 35469 / DSM 13698 / CCUG 18766 / IAM 14443 / JCM 21226 / LMG 7866 / NBRC 102419 / NCTC 12128 / CDC 0568-73): ispG, 4-hydroxy-3-methylbut-2-en-1-yl diphosphate synthase (flavodoxin) (B7LKC3; by sequence model)
- Exiguobacterium artemiae (strain DSM 17290 / CCUG 55495 / CIP 109462 / JCM 13490 / 255-15) (Exiguobacterium sibiricum): ispG, 4-hydroxy-3-methylbut-2-en-1-yl diphosphate synthase (flavodoxin) (B1YLA2; by sequence model)
- Exiguobacterium sp. (strain ATCC BAA-1283 / AT1b): ispG, 4-hydroxy-3-methylbut-2-en-1-yl diphosphate synthase (flavodoxin) (C4L3K5; by sequence model)
- Francisella tularensis subsp. holarctica (strain OSU18): ispG, 4-hydroxy-3-methylbut-2-en-1-yl diphosphate synthase (flavodoxin) (Q0BMA6; by sequence model)
- Francisella tularensis subsp. mediasiatica (strain FSC147): ispG, 4-hydroxy-3-methylbut-2-en-1-yl diphosphate synthase (flavodoxin) (B2SG03; by sequence model)
- Francisella tularensis subsp. novicida (strain ATCC 15482 / CCUG 33449 / U112): ispG, 4-hydroxy-3-methylbut-2-en-1-yl diphosphate synthase (flavodoxin) (A0Q6U8; by sequence model)
- Francisella tularensis subsp. tularensis (strain FSC 198): ispG, 4-hydroxy-3-methylbut-2-en-1-yl diphosphate synthase (flavodoxin) (Q14IL6; by sequence model)
- Francisella tularensis subsp. tularensis (strain SCHU S4 / Schu 4): ispG, 4-hydroxy-3-methylbut-2-en-1-yl diphosphate synthase (flavodoxin) (Q5NH64; by sequence model)
- Frankia alni (strain DSM 45986 / CECT 9034 / ACN14a): ispG, 4-hydroxy-3-methylbut-2-en-1-yl diphosphate synthase (flavodoxin) (Q0RDR2; by sequence model)
- Frankia casuarinae (strain DSM 45818 / CECT 9043 / HFP020203 / CcI3): ispG, 4-hydroxy-3-methylbut-2-en-1-yl diphosphate synthase (flavodoxin) (Q2J717; by sequence model)
- Fusobacterium nucleatum subsp. nucleatum (strain ATCC 25586 / DSM 15643 / BCRC 10681 / CIP 101130 / JCM 8532 / KCTC 2640 / LMG 13131 / VPI 4355): ispG, 4-hydroxy-3-methylbut-2-en-1-yl diphosphate synthase (flavodoxin) (Q8RG40; by sequence model)
- Geobacillus kaustophilus (strain HTA426): ispG, 4-hydroxy-3-methylbut-2-en-1-yl diphosphate synthase (flavodoxin) (Q5KX35; by sequence model)
- Geobacillus sp. (strain WCH70): ispG, 4-hydroxy-3-methylbut-2-en-1-yl diphosphate synthase (flavodoxin) (C5D4Q3; by sequence model)
- Geobacillus thermodenitrificans (strain NG80-2): ispG, 4-hydroxy-3-methylbut-2-en-1-yl diphosphate synthase (flavodoxin) (A4IQZ4; by sequence model)
- Geobacter sulfurreducens (strain ATCC 51573 / DSM 12127 / PCA): ispG, 4-hydroxy-3-methylbut-2-en-1-yl diphosphate synthase (flavodoxin) (Q74D60; by sequence model)
- Gillisella ampelina (strain ATCC BAA-846 / DSM 112012 / S4) (Agrobacterium vitis): ispG, 4-hydroxy-3-methylbut-2-en-1-yl diphosphate synthase (flavodoxin) (B9JV07; by sequence model)
- Gluconacetobacter diazotrophicus (strain ATCC 49037 / DSM 5601 / CCUG 37298 / CIP 103539 / LMG 7603 / PAl5): ispG, 4-hydroxy-3-methylbut-2-en-1-yl diphosphate synthase (flavodoxin) (A9HJ48; by sequence model)
- Gluconobacter oxydans (strain 621H) (Gluconobacter suboxydans): ispG, 4-hydroxy-3-methylbut-2-en-1-yl diphosphate synthase (flavodoxin) (Q5FUR7; by sequence model)
- Granulibacter bethesdensis (strain ATCC BAA-1260 / CGDNIH1): ispG, 4-hydroxy-3-methylbut-2-en-1-yl diphosphate synthase (flavodoxin) (Q0BUK0; by sequence model)
- Haemophilus ducreyi (strain 35000HP / ATCC 700724): ispG, 4-hydroxy-3-methylbut-2-en-1-yl diphosphate synthase (flavodoxin) (Q7VME2; by sequence model)
- Haemophilus influenzae (strain 86-028NP): ispG, 4-hydroxy-3-methylbut-2-en-1-yl diphosphate synthase (flavodoxin) (Q4QNH4; by sequence model)
- Haemophilus influenzae (strain ATCC 51907 / DSM 11121 / KW20 / Rd): ispG, 4-hydroxy-3-methylbut-2-en-1-yl diphosphate synthase (flavodoxin) (P44667; by sequence model)
- Haemophilus influenzae (strain PittEE): ispG, 4-hydroxy-3-methylbut-2-en-1-yl diphosphate synthase (flavodoxin) (A5UAB9; by sequence model)
- Haemophilus influenzae (strain PittGG): ispG, 4-hydroxy-3-methylbut-2-en-1-yl diphosphate synthase (flavodoxin) (A5UGH1; by sequence model)
- Hahella chejuensis (strain KCTC 2396): ispG, 4-hydroxy-3-methylbut-2-en-1-yl diphosphate synthase (flavodoxin) (Q2SDW4; by sequence model)
- Halalkalibacterium halodurans (strain ATCC BAA-125 / DSM 18197 / FERM 7344 / JCM 9153 / C-125) (Bacillus halodurans): ispG, 4-hydroxy-3-methylbut-2-en-1-yl diphosphate synthase (flavodoxin) (Q9KD18; by sequence model)
- Hamiltonella defensa subsp. Acyrthosiphon pisum (strain 5AT): ispG, 4-hydroxy-3-methylbut-2-en-1-yl diphosphate synthase (flavodoxin) (C4K4I8; by sequence model)
- Helicobacter acinonychis (strain Sheeba): ispG, 4-hydroxy-3-methylbut-2-en-1-yl diphosphate synthase (flavodoxin) (Q17XU2; by sequence model)
- Helicobacter hepaticus (strain ATCC 51449 / 3B1): ispG, 4-hydroxy-3-methylbut-2-en-1-yl diphosphate synthase (flavodoxin) (Q7VI04; by sequence model)
- Helicobacter pylori (strain ATCC 700392 / 26695) (Campylobacter pylori): ispG, 4-hydroxy-3-methylbut-2-en-1-yl diphosphate synthase (flavodoxin) (O25342; by sequence model)
- Helicobacter pylori (strain DSM 105292 / G27): ispG, 4-hydroxy-3-methylbut-2-en-1-yl diphosphate synthase (flavodoxin) (B5Z6Z7; by sequence model)
- Helicobacter pylori (strain HPAG1): ispG, 4-hydroxy-3-methylbut-2-en-1-yl diphosphate synthase (flavodoxin) (Q1CTP7; by sequence model)
- Helicobacter pylori (strain J99 / ATCC 700824) (Campylobacter pylori J99): ispG, 4-hydroxy-3-methylbut-2-en-1-yl diphosphate synthase (flavodoxin) (Q9ZLL0; by sequence model)
- Helicobacter pylori (strain P12): ispG, 4-hydroxy-3-methylbut-2-en-1-yl diphosphate synthase (flavodoxin) (B6JLL3; by sequence model)
- Helicobacter pylori (strain Shi470): ispG, 4-hydroxy-3-methylbut-2-en-1-yl diphosphate synthase (flavodoxin) (B2UTK0; by sequence model)
- Histophilus somni (strain 129Pt) (Haemophilus somnus): ispG, 4-hydroxy-3-methylbut-2-en-1-yl diphosphate synthase (flavodoxin) (Q0I2E9; by sequence model)
- Histophilus somni (strain 2336) (Haemophilus somnus): ispG, 4-hydroxy-3-methylbut-2-en-1-yl diphosphate synthase (flavodoxin) (B0USG8; by sequence model)
- Hydrogenobaculum sp. (strain Y04AAS1): ispG, 4-hydroxy-3-methylbut-2-en-1-yl diphosphate synthase (flavodoxin) (B4U9V3; by sequence model)
- Hyphomonas neptunium (strain ATCC 15444): ispG, 4-hydroxy-3-methylbut-2-en-1-yl diphosphate synthase (flavodoxin) (Q0C4J3; by sequence model)
- Idiomarina loihiensis (strain ATCC BAA-735 / DSM 15497 / L2-TR): ispG, 4-hydroxy-3-methylbut-2-en-1-yl diphosphate synthase (flavodoxin) (Q5QYA9; by sequence model)
- Jannaschia sp. (strain CCS1): ispG, 4-hydroxy-3-methylbut-2-en-1-yl diphosphate synthase (flavodoxin) (Q28R10; by sequence model)
- Klebsiella pneumoniae subsp. pneumoniae (strain ATCC 700721 / MGH 78578): ispG, 4-hydroxy-3-methylbut-2-en-1-yl diphosphate synthase (flavodoxin) (A6TCD4; by sequence model)
- Klebsiella variicola (strain 342) (Klebsiella pneumoniae): ispG, 4-hydroxy-3-methylbut-2-en-1-yl diphosphate synthase (flavodoxin) (B5XNL5; by sequence model)
- Kocuria rhizophila (strain ATCC 9341 / DSM 348 / NBRC 103217 / DC2201): ispG, 4-hydroxy-3-methylbut-2-en-1-yl diphosphate synthase (flavodoxin) (B2GKS3; by sequence model)
